Reaction: UDP (MNXM1102128) + H(+) (MNXM1) + triiodothyroacetate ester glucuronide (MNXM22177) = UDP-alpha-D-glucuronate (MNXM1104890) + tiratricol (MNXM731200)
Mass and charge balanced.
Compounds:
- UDP (MNXM1102128; chebi:58223), C9H11N2O12P2, charge -3, SMILES O=C1C=CN([C@@H]2O[C@H](COP(=O)([O-])OP(=O)([O-])[O-])[C@@H](O)[C@H]2O)C(=O)N1
- H(+) (MNXM1; mnx:PROTON), H, charge 1, SMILES [H+]
- triiodothyroacetate ester glucuronide (MNXM22177; metacycM:CPD-11412), C20H16I3O10, charge -1, SMILES O=C(CC1=CC(I)=C(OC2=CC(I)=C(O)C=C2)C(I)=C1)O[C@@H]1O[C@H](C(=O)[O-])[C@@H](O)[C@H](O)[C@H]1O
- UDP-alpha-D-glucuronate (MNXM1104890; chebi:58052), C15H19N2O18P2, charge -3, SMILES O=C1C=CN([C@@H]2O[C@H](COP(=O)([O-])OP(=O)([O-])O[C@H]3O[C@H](C(=O)[O-])[C@@H](O)[C@H](O)[C@H]3O)[C@@H](O)[C@H]2O)C(=O)N1
- tiratricol (MNXM731200; chebi:40021), C14H9I3O4, charge 0, SMILES O=C(O)CC1=CC(I)=C(OC2=CC(I)=C(O)C=C2)C(I)=C1

The same reaction in each source database:
- MetaCyc: UDP-alpha-D-glucuronate + 3,3',5-triiodothyroacetate => triiodothyroacetate ester glucuronide + UDP
- ModelSEED: H+ + UDPglucuronate + 3,3',5-triiodothyroacetate = UDP + triiodothyroacetate ester glucuronide

Names: RXN-10618.c; RXN-10618.v; glucuronosyltransferase
EC numbers: 2.4.1.17 (glucuronosyltransferase)
Source identifiers: MetaCyc RXN-10618, ModelSEED rxn20979, ModelSEED rxn20980
MetaNetX MNXR116418
